Type: protein
Organism: Homo sapiens

Targets:
[this protein] down-regulates the activity of CDC42 as a GTPase-activating protein. PMID 32203420
[this protein] down-regulates the activity of RAC1 as a GTPase-activating protein. PMID 32203420

Regulator: SRGAP2
Identifier: O75044
Protein name: SLIT-ROBO Rho GTPase-activating protein 2